Organism: Pseudomonas fluorescens (strain Pf0-1)

Member: 8-amino-7-oxononanoate synthase, gene bioF (Pfl01_5175), UniProt Q3K5P2, EC 2.3.1.47
  6-carboxyhexanoyl-[ACP] + L-alanine + H(+) = (8S)-8-amino-7-oxononanoate + holo-[ACP] + CO2 [RHEA:42288]
  Cofactors: pyridoxal 5'-phosphate
  Evidence for the pathway: by sequence model

Sub-pathway: biotin from 7,8-diaminononanoate
Step 2 of 2: Biotin synthase, gene bioB (Pfl01_5176), UniProt Q3K5P1, EC 2.8.1.6
  (4R,5S)-dethiobiotin + (sulfur carrier)-SH + 2 reduced [2Fe-2S]-[ferredoxin] + 2 S-adenosyl-L-methionine = (sulfur carrier)-H + biotin + 2 5'-deoxyadenosine + 2 L-methionine + 2 oxidized [2Fe-2S]-[ferredoxin] [RHEA:22060]
  Cofactors: [4Fe-4S] cluster, [2Fe-2S] cluster
  Function: Catalyzes the conversion of dethiobiotin (DTB) to biotin by the insertion of a sulfur atom into dethiobiotin via a radical-based mechanism.
  Evidence for the pathway: by sequence model

Pathway: biotin biosynthesis (cofactor biosynthesis) in Pseudomonas fluorescens (strain Pf0-1).
